Pathway figure: Overview of signal transduction pathways and role of selective inhibitors
Paper: Targeted therapy for metastatic renal cell carcinoma. P H Patel, et al. Br J Cancer. 2006 Mar 13;94(5):614-619. PMC2361211, Figure 2

Caption: Overview of signal transduction pathways and role of selective inhibitors. Binding of a ligand (e.g., VEGF) to two adjacent receptors results in an active tyrosine kinase (e.g., VEGFR). The receptor tryosine kinase initially undergoes self-phosphorylation at specific tyrosine residues; this results in stimulation of several pathways. For example, RTKs can stimulate the Ras/Raf/MEK pathway, as the phosphotyrosines of RTKs facilitate docking of Grb2–SOS complex, ultimately resulting in activation of Ras. The activated Ras binds to Raf-1; afterwards, Raf-1 is activated via a complex series of phosphorylation and dephosphorylation steps. Ultimately, this pathway regulates expression of genes controlling apoptosis and cell proliferation. Similarly, mTOR is stimulated by a phosphorylation cascade, which involves proteins including PI3K and AK2. Once stimulated, mTOR controls protein translation of elements involved in cell cycle progression; in addition mTOR also controls protein synthesis in response to environmental change and starvation (including synthesis of HIF-1α in RCC cells). The signal transduction pathways can be inhibited at several steps including: (1) inhibition of VEGF (by bevacizumab); (2) inhibition of tyrosine kinase activity of RTK (by sunitinib and sorafenib); (3) inhibition of Raf kinase (by sorafenib); (4) inhibition of mTOR (by CCI-779).
